Pathway figure: Apoptosis works through two main, alternative pathways: death receptor-mediated (or extrinsic) and mitochondria-dependent (or intrinsic)
Paper: The Role of Intrinsic Pathway in Apoptosis Activation and Progression in Peyronie's Disease. Carla Loreto, et al. Biomed Res Int. 2014;2014:616149. PMC4147380, Figure 1
Candidate Homo sapiens genes, from OCR of the figure and alias matching: BAK1, BID, CASP14, CASP9, CASP8, TNFRSF10B, APAF1, CASP6, CASP7, CASP12, CASP1, CASP5, CASP10, CASP2, TNFSF10, BAX, CASP4, CASP3, BCL2

Caption: Apoptosis works through two main, alternative pathways: death receptor-mediated (or extrinsic) and mitochondria-dependent (or intrinsic). The former pathway is initiated by ligation of specific death receptors by their ligands. The main death receptors—Fas and tumour necrosis factor- (TNF-) related apoptosis inducing ligand (TRAIL) receptors DR4 and DR5—induce cell death following ligation with Fas ligand (FasL) or TRAIL, respectively, followed by recruitment of procaspase 8. This process gives rise to caspase 8 activation. The latter induces apoptosis by directly activating caspase 3 or by cleaving bid (BH3 interacting domain death agonist), resulting in mitochondrial dysfunction and subsequent release of cytochrome C and activation of caspases 9 and 3. Caspase 3 promotes the typical apoptosis features, including DNA fragmentation and cell death in several tissues. The mitochondrial pathway is partly influenced by bcl family members bound to the mitochondrial membrane, including bax and bcl-2, which are, respectively, pro- or antiapoptotic regulatory proteins. The antiapoptotic proteins bcl-2 and bcl-XL inhibit cytochrome c release, whereas bcl-2—associated X protein(bax), bcl-2 homologous antagonist/killer (bak), and bid, all proapoptotic proteins, promote its release from mitochondria. Cytochrome C and deoxyadenosine triphosphate (dATP) bind to apoptotic protease activating factor (APAF-1) to form a multimeric complex that recruits and activates procaspase 9, an apoptosis-mediating executioner protease that in turn activates caspase 3, resulting in cell apoptosis.
